1-Methyl-4-phenylpyridinium (part 6 of 10)
Homo sapiens, Comparative Toxicogenomics Database, MeSH D015655

- SNCA results in increased susceptibility to 1-Methyl-4-phenylpyridinium (PMID 24173167)
- TNFAIP6 protein inhibits the reaction [1-Methyl-4-phenylpyridinium results in increased expression of SNCA protein] (PMID 35773961)
- SNHG1 protein results in increased susceptibility to 1-Methyl-4-phenylpyridinium (PMID 30302821)
- SNHG12 inhibits the reaction [1-Methyl-4-phenylpyridinium results in increased secretion of TNF protein] (PMID 34783303)
- 2-(4-morpholinyl)-8-phenyl-4H-1-benzopyran-4-one inhibits the reaction [miltirone inhibits the reaction [1-Methyl-4-phenylpyridinium results in decreased activity of SOD1 protein]] (PMID 35810264)
- Acetylcysteine inhibits the reaction [1-Methyl-4-phenylpyridinium results in decreased activity of SOD1 protein] (PMID 35810264)
- miltirone inhibits the reaction [1-Methyl-4-phenylpyridinium results in decreased activity of SOD1 protein] (PMID 35810264)
- SOD1 protein results in decreased susceptibility to 1-Methyl-4-phenylpyridinium (PMID 16353238)
- chikusetsusaponin V inhibits the reaction [1-Methyl-4-phenylpyridinium results in decreased expression of SOD2 mRNA] (PMID 25073091)
- SN50 peptide inhibits the reaction [1-Methyl-4-phenylpyridinium results in increased activity of SOD2 protein] (PMID 10737593)
- SOS1-IT1 affects the reaction [1-Methyl-4-phenylpyridinium results in increased expression of TNF protein] (PMID 35279586)
- 1-Methyl-4-phenylpyridinium results in decreased expression of and results in decreased activity of SPHK1 protein (PMID 24399507)
- sphingosine 1-phosphate inhibits the reaction [1-Methyl-4-phenylpyridinium results in decreased expression of SPHK1 mRNA] (PMID 24399507)
- sphingosine 1-phosphate inhibits the reaction [1-Methyl-4-phenylpyridinium results in decreased expression of SPHK1 protein] (PMID 24399507)
- 1-Methyl-4-phenylpyridinium promotes the reaction [SQSTM1 protein binds to and results in decreased activity of SQSTM1 protein] (PMID 26409479)
- Chloroquine inhibits the reaction [1-Methyl-4-phenylpyridinium results in decreased expression of SQSTM1 protein] (PMID 36078115)
- 1,3-bis(4-hydroxyphenyl)-4-methyl-5-(4-(2-piperidinylethoxy)phenol)-1H-pyrazole inhibits the reaction [luteolin-7-glucoside inhibits the reaction [1-Methyl-4-phenylpyridinium results in decreased phosphorylation of STAT3 protein]] (PMID 31381935)
- 4-(2-phenyl-5,7-bis(trifluoromethyl)pyrazolo(1,5-a)pyrimidin-3-yl)phenol inhibits the reaction [luteolin-7-glucoside inhibits the reaction [1-Methyl-4-phenylpyridinium results in decreased phosphorylation of STAT3 protein]] (PMID 31381935)
- Fulvestrant inhibits the reaction [luteolin-7-glucoside inhibits the reaction [1-Methyl-4-phenylpyridinium results in decreased phosphorylation of STAT3 protein]] (PMID 31381935)
- luteolin-7-glucoside inhibits the reaction [1-Methyl-4-phenylpyridinium results in decreased phosphorylation of STAT3 protein] (PMID 31381935)
- STAT3 protein promotes the reaction [1-Methyl-4-phenylpyridinium results in increased expression of TNF protein] (PMID 28958159)
- TNFAIP6 protein inhibits the reaction [1-Methyl-4-phenylpyridinium results in increased expression of STAT3 protein] (PMID 35773961)
- STUB1 protein results in decreased susceptibility to 1-Methyl-4-phenylpyridinium (PMID 33472166)
- 2-(4-morpholinyl)-8-phenyl-4H-1-benzopyran-4-one affects the reaction [1-Methyl-4-phenylpyridinium affects the expression of STX7 mRNA] (PMID 12710931)
- Dronabinol inhibits the reaction [1-Methyl-4-phenylpyridinium results in decreased expression of TFAM protein] (PMID 27366949)
- U 0126 affects the reaction [1-Methyl-4-phenylpyridinium affects the expression of TFDP1 mRNA] (PMID 12710931)
- TGFB1 protein results in decreased susceptibility to 1-Methyl-4-phenylpyridinium (PMID 7882977)
- Curcumin inhibits the reaction [1-Methyl-4-phenylpyridinium results in decreased expression of TH protein] (PMID 30463061)
- TIMP2 protein results in decreased susceptibility to 1-Methyl-4-phenylpyridinium (PMID 19883732)
- genkwanin inhibits the reaction [1-Methyl-4-phenylpyridinium results in increased expression of TLR4 protein] (PMID 34481870)
- TLR4 protein inhibits the reaction [genkwanin inhibits the reaction [1-Methyl-4-phenylpyridinium results in increased secretion of TNF protein]] (PMID 34481870)
- 1-Methyl-4-phenylpyridinium results in increased expression of and results in increased secretion of TNF protein (PMID 31228597)
- Berberine inhibits the reaction [1-Methyl-4-phenylpyridinium results in increased expression of TNF protein] (PMID 34427876)
- genkwanin inhibits the reaction [1-Methyl-4-phenylpyridinium results in increased expression of TNF mRNA] (PMID 34481870)
- genkwanin inhibits the reaction [1-Methyl-4-phenylpyridinium results in increased secretion of TNF protein] (PMID 34481870)
- UCA1 affects the reaction [1-Methyl-4-phenylpyridinium results in increased secretion of TNF protein] (PMID 36515797)
- [1-Methyl-4-phenylpyridinium co-treated with Cyclosporine] results in increased expression of TOMM20 protein (PMID 36078115)
- atractylenolide I inhibits the reaction [1-Methyl-4-phenylpyridinium results in increased expression of TP53 protein] (PMID 28481321)
- mangostin inhibits the reaction [1-Methyl-4-phenylpyridinium results in increased expression of TP53 mRNA] (PMID 26357513)
- U 0126 affects the reaction [1-Methyl-4-phenylpyridinium affects the expression of TP53 mRNA] (PMID 12710931)
- U 0126 affects the reaction [1-Methyl-4-phenylpyridinium affects the expression of TP73 mRNA] (PMID 12710931)
- TXN protein inhibits the reaction [1-Methyl-4-phenylpyridinium results in increased expression of TRAF2 protein] (PMID 24140863)
- 1-methylpropyl-2-imidazolyl disulfide inhibits the reaction [schisanhenol inhibits the reaction [1-Methyl-4-phenylpyridinium results in decreased expression of TXN protein]] (PMID 34732784)
- geranylgeranylacetone inhibits the reaction [1-Methyl-4-phenylpyridinium results in decreased expression of TXN mRNA] (PMID 34732784)
- geranylgeranylacetone inhibits the reaction [1-Methyl-4-phenylpyridinium results in decreased expression of TXN protein] (PMID 34732784)
- schisanhenol inhibits the reaction [1-Methyl-4-phenylpyridinium results in decreased expression of TXN mRNA] (PMID 34732784)
- schisanhenol inhibits the reaction [1-Methyl-4-phenylpyridinium results in decreased expression of TXN protein] (PMID 34732784)
- TXN protein results in decreased susceptibility to 1-Methyl-4-phenylpyridinium (PMID 24140863)
- garcinol inhibits the reaction [1-Methyl-4-phenylpyridinium results in decreased phosphorylation of ULK1 protein] (PMID 36629037)
- VPS35 protein results in decreased susceptibility to 1-Methyl-4-phenylpyridinium (PMID 23411763)
- U 0126 affects the reaction [1-Methyl-4-phenylpyridinium affects the expression of WEE1 mRNA] (PMID 12710931)
- XBP1 protein results in decreased susceptibility to 1-Methyl-4-phenylpyridinium (PMID 19135031)

Effects on cell and tissue processes:
- 1-Methyl-4-phenylpyridinium results in decreased 1-phosphatidylinositol-3-kinase activity, in Bone Marrow, Cell Line, Tumor (PMID 35810264)
- 2-(4-morpholinyl)-8-phenyl-4H-1-benzopyran-4-one inhibits the reaction [miltirone inhibits the reaction [1-Methyl-4-phenylpyridinium results in decreased 1-phosphatidylinositol-3-kinase activity]], in Bone Marrow, Cell Line, Tumor (PMID 35810264)
- miltirone inhibits the reaction [1-Methyl-4-phenylpyridinium results in decreased 1-phosphatidylinositol-3-kinase activity], in Bone Marrow, Cell Line, Tumor (PMID 35810264)
- 1-Methyl-4-phenylpyridinium results in decreased acetylcholinesterase activity, in Neurons, Cell Line, Tumor, Dopaminergic Neurons (PMID 30529163)
- 1-Methyl-4-phenylpyridinium promotes the reaction [Calcium results in increased activation of cysteine-type endopeptidase activity], in Neural Stem Cells, Cell Line, Tumor (PMID 27957685)
- Flufenamic Acid inhibits the reaction [1-Methyl-4-phenylpyridinium promotes the reaction [Calcium results in increased activation of cysteine-type endopeptidase activity]], in Neural Stem Cells, Cell Line, Tumor (PMID 27957685)
- 1-Methyl-4-phenylpyridinium results in decreased activation of protein kinase B activity, in Neural Stem Cells, Cell Line, Tumor (PMID 28185818)
- 1-Methyl-4-phenylpyridinium results in increased activation of protein kinase B activity, in Neural Stem Cells, Cell Line, Tumor (PMID 26364587)
- 2-(4-morpholinyl)-8-phenyl-4H-1-benzopyran-4-one inhibits the reaction [amentoflavone inhibits the reaction [1-Methyl-4-phenylpyridinium results in decreased activation of protein kinase B activity]], in Neural Stem Cells, Cell Line, Tumor (PMID 28185818)
- 2-(4-morpholinyl)-8-phenyl-4H-1-benzopyran-4-one inhibits the reaction [INS protein promotes the reaction [1-Methyl-4-phenylpyridinium results in increased activation of protein kinase B activity]], in Neural Stem Cells, Cell Line, Tumor (PMID 26364587)
- amentoflavone inhibits the reaction [1-Methyl-4-phenylpyridinium results in decreased activation of protein kinase B activity], in Neural Stem Cells, Cell Line, Tumor (PMID 28185818)
- INS protein promotes the reaction [1-Methyl-4-phenylpyridinium results in increased activation of protein kinase B activity], in Neural Stem Cells, Cell Line, Tumor (PMID 26364587)
- 1-Methyl-4-phenylpyridinium results in increased adenine biosynthetic process, in Dopaminergic Neurons, Cell Line, Transformed (PMID 24810058)
- 1-Methyl-4-phenylpyridinium results in increased ADP biosynthetic process, in Dopaminergic Neurons, Cell Line, Transformed (PMID 24810058)
- 1-Methyl-4-phenylpyridinium inhibits the reaction [benzyloxycarbonylleucyl-leucyl-leucine aldehyde results in increased aggresome assembly], in Neural Stem Cells, Cell Line (PMID 26409479)
- 1-Methyl-4-phenylpyridinium results in increased AMP biosynthetic process, in Dopaminergic Neurons, Cell Line, Transformed (PMID 24810058)
- 1-Methyl-4-phenylpyridinium results in increased apoptotic chromosome condensation, in Neural Stem Cells, Cell Line, Tumor (PMID 28185818)
- amentoflavone inhibits the reaction [1-Methyl-4-phenylpyridinium results in increased apoptotic chromosome condensation], in Neural Stem Cells, Cell Line, Tumor (PMID 28185818)
- 1-Methyl-4-phenylpyridinium promotes the reaction [LRRK2 gene mutant form results in increased apoptotic process], in Dermis, Fibroblasts, Cells, Cultured (PMID 25017139)
- 1-Methyl-4-phenylpyridinium results in decreased apoptotic process, in Neurons, Cell Line, Tumor (PMID 29575151)
- 1-Methyl-4-phenylpyridinium results in increased apoptotic process, in Neurons, Cell Line, Tumor (PMID 20594614, 20946892, 21497157)
- 1-Methyl-4-phenylpyridinium results in increased apoptotic process, in Dermis, Fibroblasts, Cells, Cultured (PMID 25017139)
- 1-Methyl-4-phenylpyridinium results in increased apoptotic process, in HEK293 Cells (PMID 24475098)
- 1-Methyl-4-phenylpyridinium results in increased apoptotic process, in Dopaminergic Neurons, Cell Line, Tumor (PMID 24399507)
- 1-Methyl-4-phenylpyridinium results in increased apoptotic process, in Neurons, Cell Line (PMID 33414358)
- 1-methylpropyl-2-imidazolyl disulfide inhibits the reaction [schisanhenol inhibits the reaction [1-Methyl-4-phenylpyridinium results in increased apoptotic process]], in Neurons, Cell Line, Tumor (PMID 34732784)
- 2,3,5,4'-tetrahydroxystilbene 2-O-glucopyranoside inhibits the reaction [1-Methyl-4-phenylpyridinium results in increased apoptotic process], in Neurons, Cell Line, Tumor (PMID 21497157)
- [2-(4-morpholinyl)-8-phenyl-4H-1-benzopyran-4-one co-treated with 1-Methyl-4-phenylpyridinium] results in increased apoptotic process, in Neurons, Cell Line, Tumor (PMID 37051183)
- 3-(4-dimethylaminobenzylidene)-1,3-dihydroindol-2-one inhibits the reaction [1-Methyl-4-phenylpyridinium results in increased apoptotic process], in Neurons, Cell Line, Tumor (PMID 23062100)
- 8-phenyl-6a,7,8,9,9a,10-hexahydro-6H-isoindolo(5,6-g)quinoxaline-7,9-dione inhibits the reaction [1-Methyl-4-phenylpyridinium results in increased apoptotic process], in Neurons, Cell Line, Tumor (PMID 20946892)
- astragaloside A inhibits the reaction [1-Methyl-4-phenylpyridinium results in increased apoptotic process], in Neurons, Cell Line, Tumor (PMID 22278385)
- BACE1-AS affects the reaction [1-Methyl-4-phenylpyridinium results in increased apoptotic process], in Neurons, Cell Line, Tumor (PMID 35481549)
- BAG5 protein inhibits the reaction [1-Methyl-4-phenylpyridinium results in increased apoptotic process], in HEK293 Cells (PMID 24475098)
- Berberine inhibits the reaction [1-Methyl-4-phenylpyridinium results in increased apoptotic process], in Neurons, Cell Line, Tumor (PMID 34427876)
- CDIP1 protein inhibits the reaction [MIR214 inhibits the reaction [1-Methyl-4-phenylpyridinium results in increased apoptotic process]], in Neurons, Cell Line, Tumor (PMID 35481549)
- DLGAP4 mRNA alternative form inhibits the reaction [1-Methyl-4-phenylpyridinium results in increased apoptotic process], in Neurons, Cell Line, Tumor (PMID 37822284)
- DLGAP4 mRNA alternative form inhibits the reaction [1-Methyl-4-phenylpyridinium results in increased apoptotic process], in Neurons, Cell Line, Transformed (PMID 37822284)
- echinacoside inhibits the reaction [1-Methyl-4-phenylpyridinium results in increased apoptotic process], in Neurons, Cell Line, Tumor (PMID 27432061)
- EEF1A2 protein affects the reaction [1-Methyl-4-phenylpyridinium results in increased apoptotic process], in Neurons, Cell Line, Tumor (PMID 37051183)
- genkwanin inhibits the reaction [1-Methyl-4-phenylpyridinium results in increased apoptotic process], in Neurons, Cell Line, Tumor (PMID 34481870)
- geranylgeranylacetone inhibits the reaction [1-Methyl-4-phenylpyridinium results in increased apoptotic process], in Neurons, Cell Line, Tumor (PMID 34732784)
- GSK3B protein inhibits the reaction [MIR15B mRNA inhibits the reaction [1-Methyl-4-phenylpyridinium results in increased apoptotic process]], in Neurons, Cell Line, Tumor (PMID 30302821)
- GSK3B protein inhibits the reaction [SNHG1 mutant form inhibits the reaction [1-Methyl-4-phenylpyridinium results in increased apoptotic process]], in Neurons, Cell Line, Tumor (PMID 30302821)
- HMGA2 protein affects the reaction [DLGAP4 mRNA alternative form inhibits the reaction [1-Methyl-4-phenylpyridinium results in increased apoptotic process]], in Neurons, Cell Line, Tumor (PMID 37822284)
- kaempferol inhibits the reaction [1-Methyl-4-phenylpyridinium results in increased apoptotic process], in Neurons, Cell Line, Tumor (PMID 20594614)
- KDM7A-DT inhibits the reaction [1-Methyl-4-phenylpyridinium results in increased apoptotic process], in Neurons, Cell Line, Tumor (PMID 34773593)
- KLF4 protein affects the reaction [1-Methyl-4-phenylpyridinium results in increased apoptotic process], in Neurons, Cell Line, Tumor (PMID 29611404)
- KLF4 protein affects the reaction [MIR212 mRNA inhibits the reaction [1-Methyl-4-phenylpyridinium results in increased apoptotic process]], in Neurons, Cell Line, Tumor (PMID 29611404)
- KPNA4 protein affects the reaction [Berberine inhibits the reaction [1-Methyl-4-phenylpyridinium results in increased apoptotic process]], in Neurons, Cell Line, Tumor (PMID 34427876)
- KPNA4 protein inhibits the reaction [MIR671 mRNA inhibits the reaction [1-Methyl-4-phenylpyridinium results in increased apoptotic process]], in Neurons, Cell Line, Tumor (PMID 36515797)
- LINC00943 inhibits the reaction [Berberine inhibits the reaction [1-Methyl-4-phenylpyridinium results in increased apoptotic process]], in Neurons, Cell Line, Tumor (PMID 34427876)
- Lycopene inhibits the reaction [1-Methyl-4-phenylpyridinium results in increased apoptotic process], in Neurons, Cell Line, Tumor (PMID 23709364)
- mangostin inhibits the reaction [1-Methyl-4-phenylpyridinium results in increased apoptotic process], in Neurons, Cell Line, Tumor (PMID 26357513)
- MIR134 affects the reaction [1-Methyl-4-phenylpyridinium results in increased apoptotic process], in Neurons, Cell Line, Tumor (PMID 34773593)
- MIR134 inhibits the reaction [KDM7A-DT inhibits the reaction [1-Methyl-4-phenylpyridinium results in increased apoptotic process]], in Neurons, Cell Line, Tumor (PMID 34773593)
- MIR135B mRNA inhibits the reaction [1-Methyl-4-phenylpyridinium results in increased apoptotic process], in Neurons, Cell Line, Tumor (PMID 28484287)
- MIR142 affects the reaction [Berberine inhibits the reaction [1-Methyl-4-phenylpyridinium results in increased apoptotic process]], in Neurons, Cell Line, Tumor (PMID 34427876)
- MIR15B mRNA inhibits the reaction [1-Methyl-4-phenylpyridinium results in increased apoptotic process], in Neurons, Cell Line, Tumor (PMID 30302821)
- MIR212 mRNA inhibits the reaction [1-Methyl-4-phenylpyridinium results in increased apoptotic process], in Neurons, Cell Line, Tumor (PMID 29611404)
- MIR214 affects the reaction [BACE1-AS affects the reaction [1-Methyl-4-phenylpyridinium results in increased apoptotic process]], in Neurons, Cell Line, Tumor (PMID 35481549)
- MIR214 inhibits the reaction [1-Methyl-4-phenylpyridinium results in increased apoptotic process], in Neurons, Cell Line, Tumor (PMID 35481549)
- MIR671 affects the reaction [UCA1 affects the reaction [1-Methyl-4-phenylpyridinium results in increased apoptotic process]], in Neurons, Cell Line, Tumor (PMID 36515797)
- MIR671 mRNA inhibits the reaction [1-Methyl-4-phenylpyridinium results in increased apoptotic process], in Neurons, Cell Line, Tumor (PMID 36515797)
- MIR6862-1 mRNA promotes the reaction [1-Methyl-4-phenylpyridinium results in increased apoptotic process], in Neurons, Cell Line, Tumor (PMID 33414358)
- MIR6862-1 mRNA promotes the reaction [1-Methyl-4-phenylpyridinium results in increased apoptotic process], in Neurons, Cell Line (PMID 33414358)
- NEAT1 affects the reaction [1-Methyl-4-phenylpyridinium results in increased apoptotic process], in Neurons, Cell Line, Tumor (PMID 34508910)
- NEAT1 mRNA affects the reaction [1-Methyl-4-phenylpyridinium results in increased apoptotic process], in Neurons, Cell Line, Tumor (PMID 29575151)
- Nitroprusside inhibits the reaction [MIR135B mRNA inhibits the reaction [1-Methyl-4-phenylpyridinium results in increased apoptotic process]], in Neurons, Cell Line, Tumor (PMID 28484287)
- PIK3R3 protein affects the reaction [MIR134 affects the reaction [1-Methyl-4-phenylpyridinium results in increased apoptotic process]], in Neurons, Cell Line, Tumor (PMID 34773593)
- [PRDX3 protein affects the susceptibility to 1-Methyl-4-phenylpyridinium] which results in increased apoptotic process, in Neurons, Cell Line, Tumor (PMID 18262354)
- [PRDX5 protein affects the susceptibility to 1-Methyl-4-phenylpyridinium] which results in increased apoptotic process, in Neurons, Cell Line, Tumor (PMID 18262354)
- PTEN protein promotes the reaction [1-Methyl-4-phenylpyridinium results in increased apoptotic process], in Neurons, Cell Line, Tumor (PMID 31907031)
- rhodioloside inhibits the reaction [1-Methyl-4-phenylpyridinium results in increased apoptotic process], in Neurons, Cell Line, Tumor (PMID 28851138)
- schisanhenol inhibits the reaction [1-Methyl-4-phenylpyridinium results in increased apoptotic process], in Neurons, Cell Line, Tumor (PMID 34732784)
- sirtinol inhibits the reaction [rhodioloside inhibits the reaction [1-Methyl-4-phenylpyridinium results in increased apoptotic process]], in Neurons, Cell Line, Tumor (PMID 28851138)
- SNCA protein affects the reaction [NEAT1 mRNA affects the reaction [1-Methyl-4-phenylpyridinium results in increased apoptotic process]], in Neurons, Cell Line, Tumor (PMID 29575151)
- SNHG12 inhibits the reaction [1-Methyl-4-phenylpyridinium results in increased apoptotic process], in Neurons, Cell Line, Tumor (PMID 34783303)
- SNHG1 mutant form inhibits the reaction [1-Methyl-4-phenylpyridinium results in increased apoptotic process], in Neurons, Cell Line, Tumor (PMID 30302821)
- SNHG1 protein inhibits the reaction [MIR15B mRNA inhibits the reaction [1-Methyl-4-phenylpyridinium results in increased apoptotic process]], in Neurons, Cell Line, Tumor (PMID 30302821)
- SNHG1 protein promotes the reaction [1-Methyl-4-phenylpyridinium results in increased apoptotic process], in Neurons, Cell Line, Tumor (PMID 30302821, 31907031)
- SOS1-IT1 affects the reaction [1-Methyl-4-phenylpyridinium results in increased apoptotic process], in Neurons, Cell Line, Tumor (PMID 35279586)
- sphingosine 1-phosphate inhibits the reaction [1-Methyl-4-phenylpyridinium results in increased apoptotic process], in Dopaminergic Neurons, Cell Line, Tumor (PMID 24399507)
- SPHK1 protein affects the reaction [1-Methyl-4-phenylpyridinium results in increased apoptotic process], in Neurons, Cell Line, Tumor (PMID 33414358)
- TLR4 protein inhibits the reaction [genkwanin inhibits the reaction [1-Methyl-4-phenylpyridinium results in increased apoptotic process]], in Neurons, Cell Line, Tumor (PMID 34481870)
- UCA1 affects the reaction [1-Methyl-4-phenylpyridinium results in increased apoptotic process], in Neurons, Cell Line, Tumor (PMID 36515797)
- Wortmannin promotes the reaction [1-Methyl-4-phenylpyridinium results in increased apoptotic process], in Neurons, Cell Line, Tumor (PMID 37051183)
- 1-Methyl-4-phenylpyridinium results in increased arginine biosynthetic process, in Dopaminergic Neurons, Cell Line, Transformed (PMID 24810058)
- 1-Methyl-4-phenylpyridinium results in decreased ATP biosynthetic process, in Dopaminergic Neurons, Cell Line, Transformed (PMID 24810058)
- 1-Methyl-4-phenylpyridinium results in decreased ATP biosynthetic process, in Neurons, Cell Line, Tumor (PMID 19763737, 21615675, 26141122)
- DNM1L protein affects the reaction [1-Methyl-4-phenylpyridinium results in decreased ATP biosynthetic process], in Neurons, Cell Line, Tumor (PMID 21615675)
- LEP protein inhibits the reaction [1-Methyl-4-phenylpyridinium results in decreased ATP biosynthetic process], in Neurons, Cell Line, Tumor (PMID 19763737)
- PPARGC1A protein inhibits the reaction [1-Methyl-4-phenylpyridinium results in decreased ATP biosynthetic process], in Neurons, Cell Line, Tumor (PMID 26141122)
- UCP2 protein inhibits the reaction [LEP protein inhibits the reaction [1-Methyl-4-phenylpyridinium results in decreased ATP biosynthetic process]], in Neurons, Cell Line, Tumor (PMID 19763737)
- 1-Methyl-4-phenylpyridinium affects ATP metabolic process, in Hep G2 Cells (PMID 32949729)
- 1-Methyl-4-phenylpyridinium affects ATP metabolic process, in Induced Pluripotent Stem Cells (PMID 32949729)
- 1-Methyl-4-phenylpyridinium affects ATP metabolic process, in Neural Stem Cells (PMID 32949729)
- 1-Methyl-4-phenylpyridinium affects ATP metabolic process, in Neurons, Cell Line, Tumor (PMID 33472166)
- [1-Methyl-4-phenylpyridinium affects ATP metabolic process] which results in decreased abundance of Adenosine Triphosphate, in Hep G2 Cells (PMID 32949729)
- [1-Methyl-4-phenylpyridinium affects ATP metabolic process] which results in decreased abundance of Adenosine Triphosphate, in Induced Pluripotent Stem Cells (PMID 32949729)
- [1-Methyl-4-phenylpyridinium affects ATP metabolic process] which results in decreased abundance of Adenosine Triphosphate, in Neural Stem Cells (PMID 32949729)
- [1-Methyl-4-phenylpyridinium affects ATP metabolic process] which results in decreased abundance of Adenosine Triphosphate, in Neurons, Cell Line, Tumor (PMID 33472166, 36858342)
- 3-(2,4-dichloro-5-methoxyphenyl)-2-sulfanyl-4(3H)-quinazolinone affects the reaction [STUB1 protein affects the reaction [[1-Methyl-4-phenylpyridinium affects ATP metabolic process] which results in decreased abundance of Adenosine Triphosphate]], in Neurons, Cell Line, Tumor (PMID 33472166)
- 3-(2,4-dichloro-5-methoxyphenyl)-2-sulfanyl-4(3H)-quinazolinone inhibits the reaction [[1-Methyl-4-phenylpyridinium affects ATP metabolic process] which results in decreased abundance of Adenosine Triphosphate], in Neurons, Cell Line, Tumor (PMID 33472166)
- STUB1 protein affects the reaction [[1-Methyl-4-phenylpyridinium affects ATP metabolic process] which results in decreased abundance of Adenosine Triphosphate], in Neurons, Cell Line, Tumor (PMID 33472166)
- STUB1 protein inhibits the reaction [[1-Methyl-4-phenylpyridinium affects ATP metabolic process] which results in decreased abundance of Adenosine Triphosphate], in Neurons, Cell Line, Tumor (PMID 33472166)
- 1-Methyl-4-phenylpyridinium promotes the reaction [LRRK2 protein mutant form results in increased autophagy], in Dermis, Fibroblasts, Cells, Cultured (PMID 25017139)
- 1-Methyl-4-phenylpyridinium results in increased autophagy, in Dermis, Fibroblasts, Cells, Cultured (PMID 25017139)
- 1-Methyl-4-phenylpyridinium results in increased autophagy, in Neurons, Cell Line, Tumor (PMID 21615675)
- DNM1L protein affects the reaction [1-Methyl-4-phenylpyridinium results in increased autophagy], in Neurons, Cell Line, Tumor (PMID 21615675)
- 1-Methyl-4-phenylpyridinium affects calcium ion homeostasis, in Neurons, Cell Line, Tumor (PMID 21615675)
- DNM1L protein affects the reaction [1-Methyl-4-phenylpyridinium affects calcium ion homeostasis], in Neurons, Cell Line, Tumor (PMID 21615675)
- 1-Methyl-4-phenylpyridinium results in decreased cell death, in Neurons, Cell Line, Tumor, Dopaminergic Neurons (PMID 30529163)
- [1-Methyl-4-phenylpyridinium results in decreased oxidation of NAD] which results in increased cell death, in Neurons, Mitochondria (PMID 2868716)
- 1-Methyl-4-phenylpyridinium results in increased cell death, in Neurons, Cell Line, Tumor (PMID 11080177, 17712623, 18094921)
- 1-Methyl-4-phenylpyridinium results in increased cell death, in Cell Line, Tumor (PMID 18651719, 25232110)
- 1-Methyl-4-phenylpyridinium results in increased cell death, in Nervous System, Cell Line, Tumor (PMID 20345925)
- 1-Methyl-4-phenylpyridinium results in increased cell death, in Dopaminergic Neurons, Cell Line, Tumor (PMID 24399507)
- 1-Methyl-4-phenylpyridinium results in increased cell death, in Dopaminergic Neurons, Cell Line, Transformed (PMID 24810058)
- 1-Methyl-4-phenylpyridinium results in increased cell death, in Mesencephalon, Cell Line, Transformed (PMID 19032594)
- 2-chloro-5-hydroxyphenylglycine inhibits the reaction [1-Methyl-4-phenylpyridinium results in increased cell death], in Neurons, Cell Line, Tumor (PMID 18094921)
- 6-methyl-2-(phenylethynyl)pyridine inhibits the reaction [2-chloro-5-hydroxyphenylglycine inhibits the reaction [1-Methyl-4-phenylpyridinium results in increased cell death]], in Neurons, Cell Line, Tumor (PMID 18094921)
- 8-phenyl-6a,7,8,9,9a,10-hexahydro-6H-isoindolo(5,6-g)quinoxaline-7,9-dione inhibits the reaction [1-Methyl-4-phenylpyridinium results in increased cell death], in Neurons, Cell Line, Tumor (PMID 20946892)
- BCL2 gene inhibits the reaction [1-Methyl-4-phenylpyridinium results in increased cell death], in Embryonic Structures, Mesencephalon, Neurons, Hybridomas (PMID 10486196)
- BMP2 protein inhibits the reaction [1-Methyl-4-phenylpyridinium results in increased cell death], in Gastrointestinal Tract, Dopaminergic Neurons, Cells, Cultured (PMID 20007850)
- Fingolimod Hydrochloride analog inhibits the reaction [sphingosine 1-phosphate inhibits the reaction [1-Methyl-4-phenylpyridinium results in increased cell death]], in Dopaminergic Neurons, Cell Line, Tumor (PMID 24399507)
- FTY 720P inhibits the reaction [1-Methyl-4-phenylpyridinium results in increased cell death], in Dopaminergic Neurons, Cell Line, Tumor (PMID 24399507)
- Ketoconazole promotes the reaction [1-Methyl-4-phenylpyridinium results in increased cell death], in Nervous System, Cell Line, Tumor (PMID 20345925)
- LEP protein inhibits the reaction [1-Methyl-4-phenylpyridinium results in increased cell death], in Neurons, Cell Line, Tumor (PMID 19763737)
- Metoprolol promotes the reaction [1-Methyl-4-phenylpyridinium results in increased cell death], in Nervous System, Cell Line, Tumor (PMID 20345925)
- NFKBIA protein mutant form inhibits the reaction [1-Methyl-4-phenylpyridinium results in increased cell death], in Cell Line, Tumor (PMID 25232110)
- Nifedipine inhibits the reaction [1-Methyl-4-phenylpyridinium results in increased cell death], in Cell Line, Tumor (PMID 18651719)
